Diisoheptadecanoylphosphatidylglycerol (cpd15722) in ModelSEED biochemistry

formula C40H78O10P, charge -1, mass 749.0

Formed in:
- H2O + Diisoheptadecanoylphosphatidylglycerophosphate <=> Phosphate + H+ + Diisoheptadecanoylphosphatidylglycerol (rxn10265, EC 3.1.3.27)
Consumed in:
- 0.01816 phosphatidylethanolamine ditetradecanoyl + 0.07327 phosphatidylethanolamine dihexadecanoyl + 0.02483 phosphatidylethanolamine dioctadecanoyl + 0.005699 Phosphatidylglycerol ditetradecanoyl + 0.02308 Phosphatidylglycerol dihexadecanoyl + 0.007846 Phosphatidylglycerol dioctadecanoyl + 0.05369 Diisoheptadecanoylphosphatidylethanolamine + 0.1262 Dianteisoheptadecanoylphosphatidylethanolamine + 0.008684 Diisotetradecanoylphosphatidylethanolamine + 0.1459 Diisopentadecanoylphosphatidylethanolamine + 0.2473 Dianteisopentadecanoylphosphatidylethanolamine + 0.0341 Diisohexadecanoylphosphatidylethanolamine + 0.008709 Triglucosyl-1,2 dipalmitoylglycerol + 0.002095 Triglucosyl-1,2 dimyristoylglycerol + 0.003029 Triglucosyl-1,2 distearoylglycerol + 0.006468 Triglucosyl-1,2 diisoheptadecanoylglycerol + 0.0152 Triglucosyl-1,2 dianteisoheptadecanoylglycerol + 0.001002 Triglucosyl-1,2 diisotetradecanoylglycerol + 0.0171 Triglucosyl-1,2 diisopentadecanoylglycerol + 0.02897 Triglucosyl-1,2 dianteisopentadecanoylglycerol + 0.004053 Triglucosyl-1,2 diisohexadecanoylglycerol + 0.01694 Diisoheptadecanoylphosphatidylglycerol + 0.03982 Dianteisoheptadecanoylphosphatidylglycerol + 0.002726 Diisotetradecanoylphosphatidylglycerol + 0.04589 Diisopentadecanoylphosphatidylglycerol + 0.07776 Dianteisopentadecanoylphosphatidylglycerol + 0.01074 Diisohexadecanoylphosphatidylglycerol + 0.01447 Diglucosyl-1,2 dipalmitoylglycerol + 0.003517 Diglucosyl-1,2 dimyristoylglycerol + 0.004989 Diglucosyl-1,2 distearoylglycerol + 0.0107 Diglucosyl-1,2 diisoheptadecanoylglycerol + 0.02515 Diglucosyl-1,2 dianteisoheptadecanoylglycerol + 0.001682 Diglucosyl-1,2 diisotetradecanoylglycerol + 0.02855 Diglucosyl-1,2 diisopentadecanoylglycerol + 0.04838 Diglucosyl-1,2 dianteisopentadecanoylglycerol + 0.006735 Diglucosyl-1,2 diisohexadecanoylglycerol + 0.01119 Monoglucosyl-1,2 dipalmitoylglycerol + 0.00276 Monoglucosyl-1,2 dimyristoylglycerol + 0.003807 Monoglucosyl-1,2 distearoylglycerol + 0.008216 Monoglucosyl-1,2 diisoheptadecanoylglycerol + 0.01931 Monoglucosyl-1,2 dianteisoheptadecanoylglycerol + 0.00132 Monoglucosyl-1,2 diisotetradecanoylglycerol + 0.02224 Monoglucosyl-1,2 diisopentadecanoylglycerol + 0.03768 Monoglucosyl-1,2 dianteisopentadecanoylglycerol + 0.005208 Monoglucosyl-1,2 diisohexadecanoylglycerol + 0.002845 Palmitoyllysylphophatidylglycerol + 0.0006934 Myristoyllysylphophatidylglycerol + 0.0009777 Stearoyllysylphophatidylglycerol + 0.0021 Isoheptadecanoyllysylphophatidylglycerol + 0.004935 Anteisoheptadecanoyllysylphophatidylglycerol + 0.0003316 Isotetradecanoyllysylphophatidylglycerol + 0.005621 Isopentadecanoyllysylphophatidylglycerol + 0.009523 Anteisopentadecanoyllysylphophatidylglycerol + 0.001324 Isohexadecanoyllysylphophatidylglycerol + 0.0005977 Palmitoylcardiolipin (B. subtilis) + 0.0001484 Myristoylcardiolipin (B. subtilis) + 0.0002022 Stearoylcardiolipin (B. subtilis) + 0.0004375 Isoheptadecanoylcardiolipin (B. subtilis) + 0.001028 Anteisoheptadecanoylcardiolipin (B. subtilis) + 0.001192 Isopentadecanoylcardiolipin (B. subtilis) + 0.002019 Anteisopentadecanoylcardiolipin (B. subtilis) + 0.0002781 Isohexadecanoylcardiolipin (B. subtilis) <=> Lipid composition of B. subtilis (rxn10201)
- ATP + L-Lysine + Diisoheptadecanoylphosphatidylglycerol <=> PPi + AMP + Isoheptadecanoyllysylphophatidylglycerol (rxn10328)
- 2 Diisoheptadecanoylphosphatidylglycerol <=> Glycerol + Isoheptadecanoylcardiolipin (B. subtilis) (rxn10337)
- 6.06e-05 phosphatidylethanolamine ditetradecanoyl + 5.57e-05 phosphatidylethanolamine dihexadecanoyl + 5.15e-05 phosphatidylethanolamine dioctadecanoyl + 5.78e-05 Phosphatidylglycerol ditetradecanoyl + 5.33e-05 Phosphatidylglycerol dihexadecanoyl + 4.95e-05 Phosphatidylglycerol dioctadecanoyl + 5.35e-05 Diisoheptadecanoylphosphatidylethanolamine + 5.35e-05 Dianteisoheptadecanoylphosphatidylethanolamine + 6.06e-05 Diisotetradecanoylphosphatidylethanolamine + 5.8e-05 Diisopentadecanoylphosphatidylethanolamine + 5.8e-05 Dianteisopentadecanoylphosphatidylethanolamine + 5.57e-05 Diisohexadecanoylphosphatidylethanolamine + 5.14e-05 Diisoheptadecanoylphosphatidylglycerol + 5.14e-05 Dianteisoheptadecanoylphosphatidylglycerol + 5.78e-05 Diisotetradecanoylphosphatidylglycerol + 5.55e-05 Diisopentadecanoylphosphatidylglycerol + 5.55e-05 Dianteisopentadecanoylphosphatidylglycerol + 5.33e-05 Diisohexadecanoylphosphatidylglycerol + 2.85e-05 Palmitoylcardiolipin (B. subtilis) + 3.11e-05 Myristoylcardiolipin (B. subtilis) + 2.63e-05 Stearoylcardiolipin (B. subtilis) + 2.74e-05 Isoheptadecanoylcardiolipin (B. subtilis) + 2.74e-05 Anteisoheptadecanoylcardiolipin (B. subtilis) + 2.97e-05 Isopentadecanoylcardiolipin (B. subtilis) + 2.97e-05 Anteisopentadecanoylcardiolipin (B. subtilis) + 2.85e-05 Isohexadecanoylcardiolipin (B. subtilis) <=> Generic lipid content (rxn11921)
- 0.0003338 Diisoheptadecanoylphosphatidylglycerol + 0.0003759 Diisotetradecanoylphosphatidylglycerol + 0.0003608 Diisopentadecanoylphosphatidylglycerol + 0.0003467 Diisohexadecanoylphosphatidylglycerol <=> Isobranched phosphatidylglycerol (rxn12469)
- 0.0115188 Phosphatidylglycerol ditetradecanoyl + 0.0466491 Phosphatidylglycerol dihexadecanoyl + 0.0158583 Phosphatidylglycerol dioctadecanoyl + 0.0176025 Triglucosyl-1,2 dipalmitoylglycerol + 0.00423439 Triglucosyl-1,2 dimyristoylglycerol + 0.00612218 Triglucosyl-1,2 distearoylglycerol + 0.0130731 Triglucosyl-1,2 diisoheptadecanoylglycerol + 0.0307221 Triglucosyl-1,2 dianteisoheptadecanoylglycerol + 0.00202523 Triglucosyl-1,2 diisotetradecanoylglycerol + 0.0345623 Triglucosyl-1,2 diisopentadecanoylglycerol + 0.0585539 Triglucosyl-1,2 dianteisopentadecanoylglycerol + 0.00819188 Triglucosyl-1,2 diisohexadecanoylglycerol + 0.0342389 Diisoheptadecanoylphosphatidylglycerol + 0.0804838 Dianteisoheptadecanoylphosphatidylglycerol + 0.00550976 Diisotetradecanoylphosphatidylglycerol + 0.0927524 Diisopentadecanoylphosphatidylglycerol + 0.157168 Dianteisopentadecanoylphosphatidylglycerol + 0.0217076 Diisohexadecanoylphosphatidylglycerol + 0.0292466 Diglucosyl-1,2 dipalmitoylglycerol + 0.00710852 Diglucosyl-1,2 dimyristoylglycerol + 0.0100837 Diglucosyl-1,2 distearoylglycerol + 0.0216267 Diglucosyl-1,2 diisoheptadecanoylglycerol + 0.0508329 Diglucosyl-1,2 dianteisoheptadecanoylglycerol + 0.00339964 Diglucosyl-1,2 diisotetradecanoylglycerol + 0.057705 Diglucosyl-1,2 diisopentadecanoylglycerol + 0.0977851 Diglucosyl-1,2 dianteisopentadecanoylglycerol + 0.0136127 Diglucosyl-1,2 diisohexadecanoylglycerol + 0.0226171 Monoglucosyl-1,2 dipalmitoylglycerol + 0.00557848 Monoglucosyl-1,2 dimyristoylglycerol + 0.00769467 Monoglucosyl-1,2 distearoylglycerol + 0.0166061 Monoglucosyl-1,2 diisoheptadecanoylglycerol + 0.0390292 Monoglucosyl-1,2 dianteisoheptadecanoylglycerol + 0.00266797 Monoglucosyl-1,2 diisotetradecanoylglycerol + 0.0449513 Monoglucosyl-1,2 diisopentadecanoylglycerol + 0.0761584 Monoglucosyl-1,2 dianteisopentadecanoylglycerol + 0.0105264 Monoglucosyl-1,2 diisohexadecanoylglycerol + 0.00575028 Palmitoyllysylphophatidylglycerol + 0.00140149 Myristoyllysylphophatidylglycerol + 0.00197612 Stearoyllysylphophatidylglycerol + 0.0042445 Isoheptadecanoyllysylphophatidylglycerol + 0.00997457 Anteisoheptadecanoyllysylphophatidylglycerol + 0.000670226 Isotetradecanoyllysylphophatidylglycerol + 0.0113611 Isopentadecanoyllysylphophatidylglycerol + 0.0192478 Anteisopentadecanoyllysylphophatidylglycerol + 0.00267606 Isohexadecanoyllysylphophatidylglycerol + 0.00120806 Palmitoylcardiolipin (B. subtilis) + 0.000299945 Myristoylcardiolipin (B. subtilis) + 0.000408685 Stearoylcardiolipin (B. subtilis) + 0.00088427 Isoheptadecanoylcardiolipin (B. subtilis) + 0.00207778 Anteisoheptadecanoylcardiolipin (B. subtilis) + 0.00240926 Isopentadecanoylcardiolipin (B. subtilis) + 0.00408078 Anteisopentadecanoylcardiolipin (B. subtilis) + 0.000562093 Isohexadecanoylcardiolipin (B. subtilis) <=> Lipid composition of B. subtilis (rxn13568)